Peptidoglycan biosynthesis in Pseudomonas syringae pv. syringae (strain B728a)

Class: Cell wall biogenesis

Member: Phospho-N-acetylmuramoyl-pentapeptide-transferase, gene mraY (Psyr_4105), UniProt Q4ZNY7, EC 2.7.8.13
  UDP-N-acetyl-alpha-D-muramoyl-L-alanyl-gamma-D-glutamyl-meso-2,6-diaminopimeloyl-D-alanyl-D-alanine + di-trans,octa-cis-undecaprenyl phosphate = di-trans,octa-cis-undecaprenyl diphospho-N-acetyl-alpha-D-muramoyl-L-alanyl-D-glutamyl-meso-2,6-diaminopimeloyl-D-alanyl-D-alanine + UMP [RHEA:28386]
  Cofactors: Mg(2+)
  Location: Cell inner membrane; Multi-pass membrane protein
  Evidence for the pathway: by sequence model
Member: Biosynthetic peptidoglycan transglycosylase, gene mtgA (Psyr_4743), UniProt Q4ZM52, EC 2.4.99.28
  [GlcNAc-(1->4)-Mur2Ac(oyl-L-Ala-gamma-D-Glu-L-Lys-D-Ala-D-Ala)](n)-di-trans,octa-cis-undecaprenyl diphosphate + beta-D-GlcNAc-(1->4)-Mur2Ac(oyl-L-Ala-gamma-D-Glu-L-Lys-D-Ala-D-Ala)-di-trans,octa-cis-undecaprenyl diphosphate = [GlcNAc-(1->4)-Mur2Ac(oyl-L-Ala-gamma-D-Glu-L-Lys-D-Ala-D-Ala)](n+1)-di-trans,octa-cis-undecaprenyl diphosphate + di-trans,octa-cis-undecaprenyl diphosphate + H(+) [RHEA:23708]
  Location: Cell inner membrane; Single-pass membrane protein
  Function: Peptidoglycan polymerase that catalyzes glycan chain elongation from lipid-linked precursors.
  Evidence for the pathway: by sequence model
Member: UDP-N-acetylglucosamine 1-carboxyvinyltransferase, gene murA (Psyr_4135), UniProt Q4ZNV7, EC 2.5.1.7
  phosphoenolpyruvate + UDP-N-acetyl-alpha-D-glucosamine = UDP-N-acetyl-3-O-(1-carboxyvinyl)-alpha-D-glucosamine + phosphate [RHEA:18681]
  Location: Cytoplasm
  Function: Cell wall formation. Adds enolpyruvyl to UDP-N-acetylglucosamine.
  Evidence for the pathway: by sequence model
Member: UDP-N-acetylenolpyruvoylglucosamine reductase, gene murB (Psyr_1637), UniProt Q4ZVY7, EC 1.3.1.98
  UDP-N-acetyl-alpha-D-muramate + NADP(+) = UDP-N-acetyl-3-O-(1-carboxyvinyl)-alpha-D-glucosamine + NADPH + H(+) [RHEA:12248]
  Cofactors: FAD
  Location: Cytoplasm
  Evidence for the pathway: by sequence model
Member: UDP-N-acetylmuramate--L-alanine ligase, gene murC (Psyr_4101), UniProt Q4ZNZ1, EC 6.3.2.8
  UDP-N-acetyl-alpha-D-muramate + L-alanine + ATP = UDP-N-acetyl-alpha-D-muramoyl-L-alanine + ADP + phosphate + H(+) [RHEA:23372]
  Location: Cytoplasm
  Evidence for the pathway: by sequence model
Member: UDP-N-acetylmuramoylalanine--D-glutamate ligase, gene murD (Psyr_4104), UniProt Q4ZNY8, EC 6.3.2.9
  UDP-N-acetyl-alpha-D-muramoyl-L-alanine + D-glutamate + ATP = UDP-N-acetyl-alpha-D-muramoyl-L-alanyl-D-glutamate + ADP + phosphate + H(+) [RHEA:16429]
  Location: Cytoplasm
  Function: Cell wall formation. Catalyzes the addition of glutamate to the nucleotide precursor UDP-N-acetylmuramoyl-L-alanine (UMA).
  Evidence for the pathway: by sequence model
Member: UDP-N-acetylglucosamine--N-acetylmuramyl-(pentapeptide) pyrophosphoryl-undecaprenol N-acetylglucosamine transferase, gene murG (Psyr_4102), UniProt Q4ZNZ0, EC 2.4.1.227
  di-trans,octa-cis-undecaprenyl diphospho-N-acetyl-alpha-D-muramoyl-L-alanyl-D-glutamyl-meso-2,6-diaminopimeloyl-D-alanyl-D-alanine + UDP-N-acetyl-alpha-D-glucosamine = di-trans,octa-cis-undecaprenyl diphospho-[N-acetyl-alpha-D-glucosaminyl-(1->4)]-N-acetyl-alpha-D-muramoyl-L-alanyl-D-glutamyl-meso-2,6-diaminopimeloyl-D-alanyl-D-alanine + UDP + H(+) [RHEA:31227]
  Location: Cell inner membrane; Peripheral membrane protein; Cytoplasmic side
  Evidence for the pathway: by sequence model
